pyrvinium
Rattus norvegicus, Comparative Toxicogenomics Database, MeSH C024631

Interactions in context:
- pyrvinium inhibits the reaction [Glyburide promotes the reaction [Isoproterenol results in increased expression of ACTA2 protein]] (PMID 35305975)
- pyrvinium inhibits the reaction [Isoproterenol results in increased expression of ACTA2 protein] (PMID 35305975)
- pyrvinium inhibits the reaction [Glyburide promotes the reaction [Isoproterenol results in increased activity of CASP3 protein]] (PMID 35305975)
- pyrvinium inhibits the reaction [Isoproterenol results in increased activity of CASP3 protein] (PMID 35305975)
- pyrvinium inhibits the reaction [Glyburide promotes the reaction [Isoproterenol results in decreased activity of CAT protein]] (PMID 35305975)
- pyrvinium inhibits the reaction [Isoproterenol results in decreased activity of CAT protein] (PMID 35305975)
- pyrvinium inhibits the reaction [[Glyburide co-treated with Isoproterenol] results in increased expression of CTNNB1 mRNA] (PMID 35305975)
- pyrvinium inhibits the reaction [Glyburide promotes the reaction [Isoproterenol results in increased expression of CTNNB1 protein]] (PMID 35305975)
- pyrvinium inhibits the reaction [Isoproterenol results in increased expression of CTNNB1 mRNA] (PMID 35305975)
- pyrvinium inhibits the reaction [Isoproterenol results in increased expression of CTNNB1 protein] (PMID 35305975)
- pyrvinium inhibits the reaction [Glyburide promotes the reaction [Isoproterenol results in increased expression of FN1 protein]] (PMID 35305975)
- pyrvinium inhibits the reaction [Isoproterenol results in increased expression of FN1 protein] (PMID 35305975)
- pyrvinium inhibits the reaction [Glyburide promotes the reaction [Isoproterenol results in increased expression of IL17A protein]] (PMID 35305975)
- pyrvinium inhibits the reaction [Isoproterenol results in increased expression of IL17A protein] (PMID 35305975)
- pyrvinium inhibits the reaction [Glyburide promotes the reaction [Isoproterenol results in increased expression of IL1B protein]] (PMID 35305975)
- pyrvinium inhibits the reaction [Isoproterenol results in increased expression of IL1B protein] (PMID 35305975)
- pyrvinium inhibits the reaction [Isoproterenol results in increased activity of MPO protein] (PMID 35305975)
- pyrvinium inhibits the reaction [Glyburide promotes the reaction [Isoproterenol results in increased expression of TGFB1 protein]] (PMID 35305975)
- pyrvinium inhibits the reaction [Isoproterenol results in increased expression of TGFB1 protein] (PMID 35305975)
- pyrvinium inhibits the reaction [Glyburide promotes the reaction [Isoproterenol results in increased expression of TNF protein]] (PMID 35305975)
- pyrvinium inhibits the reaction [Isoproterenol results in increased expression of TNF protein] (PMID 35305975)
- pyrvinium inhibits the reaction [Glyburide promotes the reaction [Isoproterenol results in increased expression of TNNI3 protein]] (PMID 35305975)
- pyrvinium inhibits the reaction [Isoproterenol results in increased expression of TNNI3 protein] (PMID 35305975)

Effects on cell and tissue processes:
- pyrvinium inhibits the reaction [[Isoproterenol affects ATP metabolic process] which results in decreased abundance of Adenosine Triphosphate], in Heart (PMID 35305975)
- pyrvinium inhibits the reaction [Glyburide promotes the reaction [Isoproterenol results in increased calcium-dependent ATPase activity]], in Heart (PMID 35305975)
- pyrvinium inhibits the reaction [Isoproterenol results in increased calcium-dependent ATPase activity], in Heart (PMID 35305975)
- pyrvinium inhibits the reaction [Glyburide promotes the reaction [[Isoproterenol results in increased collagen fibril organization] which results in increased abundance of Hydroxyproline]], in Heart (PMID 35305975)
- pyrvinium inhibits the reaction [[Isoproterenol results in increased collagen fibril organization] which results in increased abundance of Hydroxyproline], in Heart (PMID 35305975)
- pyrvinium inhibits the reaction [Glyburide promotes the reaction [[Isoproterenol results in increased detection of oxidative stress] which results in decreased abundance of Glutathione]], in Heart (PMID 35305975)
- pyrvinium inhibits the reaction [Glyburide promotes the reaction [[Isoproterenol results in increased detection of oxidative stress] which results in decreased activity of CAT protein]], in Heart (PMID 35305975)
- pyrvinium inhibits the reaction [Glyburide promotes the reaction [[Isoproterenol results in increased detection of oxidative stress] which results in decreased superoxide dismutase activity]], in Heart (PMID 35305975)
- pyrvinium inhibits the reaction [Glyburide promotes the reaction [[Isoproterenol results in increased detection of oxidative stress] which results in increased abundance of Malondialdehyde]], in Heart (PMID 35305975)
- pyrvinium inhibits the reaction [Glyburide promotes the reaction [[Isoproterenol results in increased detection of oxidative stress] which results in increased abundance of Nitric Oxide]], in Heart (PMID 35305975)
- pyrvinium inhibits the reaction [[Isoproterenol results in increased detection of oxidative stress] which results in decreased abundance of Glutathione], in Heart (PMID 35305975)
- pyrvinium inhibits the reaction [[Isoproterenol results in increased detection of oxidative stress] which results in decreased activity of CAT protein], in Heart (PMID 35305975)
- pyrvinium inhibits the reaction [[Isoproterenol results in increased detection of oxidative stress] which results in decreased superoxide dismutase activity], in Heart (PMID 35305975)
- pyrvinium inhibits the reaction [[Isoproterenol results in increased detection of oxidative stress] which results in increased abundance of Malondialdehyde], in Heart (PMID 35305975)
- pyrvinium inhibits the reaction [[Isoproterenol results in increased detection of oxidative stress] which results in increased abundance of Nitric Oxide], in Heart (PMID 35305975)
- pyrvinium inhibits the reaction [[Glyburide co-treated with Isoproterenol] results in increased leukocyte migration involved in inflammatory response], in Heart (PMID 35305975)
- pyrvinium inhibits the reaction [Isoproterenol results in increased leukocyte migration involved in inflammatory response], in Heart (PMID 35305975)
- pyrvinium inhibits the reaction [[Glyburide co-treated with Isoproterenol] results in increased necrotic cell death], in Heart (PMID 35305975)
- pyrvinium inhibits the reaction [Isoproterenol results in increased necrotic cell death], in Heart (PMID 35305975)
- pyrvinium inhibits the reaction [Glyburide promotes the reaction [Isoproterenol results in decreased P-type sodium:potassium-exchanging transporter activity]], in Heart (PMID 35305975)
- pyrvinium inhibits the reaction [Isoproterenol results in decreased P-type sodium:potassium-exchanging transporter activity], in Heart (PMID 35305975)
- pyrvinium inhibits the reaction [Glyburide promotes the reaction [Isoproterenol results in decreased superoxide dismutase activity]], in Heart (PMID 35305975)
- pyrvinium inhibits the reaction [Isoproterenol results in decreased superoxide dismutase activity], in Heart (PMID 35305975)
